STBD1 (Homo sapiens): relations recorded in PhosphoSitePlus

STBD1 has its phosphorylation controlled by PRKAA1 [PMID 20166139, 21712546, 23312004, 24275569, 24719451, 27251275 and 1 more].